Reaction class: N2b-N2b:*-C2b:O1b+O3a-O3a+O3a
KEGG reaction class RC02759 (atom-type changes at the reaction centre, the different atoms and the matched atoms)

Substrate-product pairs:
  Nitrite / Ethylnitronate

Reactions:
  Ethylnitronate + Oxygen + Reduced FMN <=> Acetaldehyde + Nitrite + FMN + H2O (R00025)
